Text mining of the figure suggests these Homo sapiens genes: STAR, CYP19A1, ESR1, AR, FSHR, ESR2, AMH, PDK1, MTOR, BAX

Caption: Multi-pathway crosstalk of epigenetic regulation in ovarian aging. This model integrates central hormone signals from the hypothalamus-pituitary and local ovarian microenvironmental signals. It demonstrates that epigenetic modifications, as core integrative hubs, synergistically act through multiple parallel and interconnected pathways by regulating steroidogenic enzyme gene networks, key signaling pathways such as PI3K/Akt/AMPK, autophagy-apoptosis balance, and oxidative stress, thereby forming a complex regulatory network that collectively influences ovarian endocrine and reproductive functions
Paper: Epigenetic deciphering of ovarian aging: multilayer interactive mechanisms and targeted reversal strategies. Ye Zhang, et al. Epigenetics Chromatin. 2026;19(NA). PMC13274177, F5
Pathway figure: Multi-pathway crosstalk of epigenetic regulation in ovarian aging
